RHEA:72847: adenosine 3',5'-bisphosphate(in) + ADP(out) = adenosine 3',5'-bisphosphate(out) + ADP(in)

Left side:
- adenosine 3',5'-bisphosphate [adenosine 3',5'-bismonophosphate(4−)] (inside): CHEBI:58343; formula C10H11N5O10P2, charge -4; SMILES Nc1ncnc2c1ncn2[C@@H]1O[C@H](COP(=O)([O-])[O-])[C@@H](OP(=O)([O-])[O-])[C@H]1O
- ADP [ADP(3−)] (outside): CHEBI:456216; formula C10H12N5O10P2, charge -3; SMILES Nc1ncnc2c1ncn2[C@@H]1O[C@H](COP(=O)([O-])OP(=O)([O-])[O-])[C@@H](O)[C@H]1O
Right side:
- adenosine 3',5'-bisphosphate [adenosine 3',5'-bismonophosphate(4−)] (outside): CHEBI:58343; formula C10H11N5O10P2, charge -4; SMILES Nc1ncnc2c1ncn2[C@@H]1O[C@H](COP(=O)([O-])[O-])[C@@H](OP(=O)([O-])[O-])[C@H]1O
- ADP [ADP(3−)] (inside): CHEBI:456216; formula C10H12N5O10P2, charge -3; SMILES Nc1ncnc2c1ncn2[C@@H]1O[C@H](COP(=O)([O-])OP(=O)([O-])[O-])[C@@H](O)[C@H]1O
Reaction SMILES (left to right): NC1=NC=NC2=C1N=CN2[C@@H]1O[C@H](COP(=O)([O-])[O-])[C@@H](OP(=O)([O-])[O-])[C@H]1O.NC1=NC=NC2=C1N=CN2[C@@H]1O[C@H](COP(=O)([O-])OP(=O)([O-])[O-])[C@@H](O)[C@H]1O>>NC1=NC=NC2=C1N=CN2[C@@H]1O[C@H](COP(=O)([O-])[O-])[C@@H](OP(=O)([O-])[O-])[C@H]1O.NC1=NC=NC2=C1N=CN2[C@@H]1O[C@H](COP(=O)([O-])OP(=O)([O-])[O-])[C@@H](O)[C@H]1O
Status: approved, transport across a membrane, chemically balanced.
Comment: According to PMID:19429682 and PMID:22185573, it is not clear if the antiporter activity is affected by the membrane potential or by the proton electrochemical gradient.

Enzymes curated in Swiss-Prot (8 proteins, 6 organisms):
- Homo sapiens (Human): SLC25A17, Peroxisomal membrane protein PMP34 (O43808; experimental; PMID:22185573); SLC25A42, Mitochondrial coenzyme A transporter SLC25A42 (Q86VD7; experimental; PMID:19429682)
- Danio rerio (Zebrafish) (Brachydanio rerio): slc25a42, Mitochondrial coenzyme A transporter SLC25A42 (Q0P483; by similarity)
- Mus musculus (Mouse): Slc25a17, Peroxisomal membrane protein PMP34 (O70579; by similarity); Slc25a42, Mitochondrial coenzyme A transporter SLC25A42 (Q8R0Y8; by similarity)
- Rattus norvegicus (Rat): Slc25a42, Mitochondrial coenzyme A transporter SLC25A42 (P0C546; by similarity)
- Xenopus laevis (African clawed frog): slc25a42, Mitochondrial coenzyme A transporter SLC25A42 (Q5PQ27; by similarity)
- Xenopus tropicalis (Western clawed frog) (Silurana tropicalis): slc25a42, Mitochondrial coenzyme A transporter SLC25A42 (Q05AQ3; by similarity)

Literature: PMID:19429682, PMID:22185573
